PFN2: innate immunity interactions
Curated in InnateDB. Organism: Homo sapiens.

- SNTA1 physically interacts with PFN2 (physical interaction). peptide array, PMID 15123239; unspecified method, PMID 15123239